Organisms with evidence: Arabidopsis thaliana
Source: PlantCyc 17.0

Steps:
1. castasterone + 3'-phosphoadenylyl-sulfate => a castasterone-sulfate + adenosine 3',5'-bisphosphate (EC 2.8.2)
   enzyme: castasterone sulfotransferase [Arabidopsis thaliana], encoded by AT2G14920; evidence: PMID 15167709, 17039368. Note: The ST4a protein is a member of the SULT203 family of sulfotransferases. Though it was tested against a broad range of substrates including phenolic acids, desulfoglucosinolates and several types of plant hormones, this enzyme specifically acted on brassinosteroids in in vitro assays. In particular, ST4a works on active brassinosteroids including castasterone, brassinolide, and (22R,23R)-28-homobrassinosteroids but not on related mammalian hydroxysteroids or estrogens. The C22-hydroxyl group seems like a likely target for the sulfate addition (as depicted in two reactions for this enzyme), but the exact site of modification has not been identified. Transcript analyses indicate that the ST4a gene is expressed primarily in roots, and that its expression can be repressed by cytokinin, indicating an opportunity for hormone crosstalk, but the biological relevance of this finding has not been explored. Two similar proteins, ST4b (At1g13420) and St4c (At1g13430) were also tested but showed no in vitro activity with brassinosteroids. The biological function of this enzyme has not yet been deduced. Given its relative specificity for active brassinosteroids, it is likely to act in the regulation of this important phytohormone. However, sulfated brassinosteorids have not yet been conclusively detected in vivo in plants. There is some indirect evidence for their existence, but the biological activity of these compounds remains to be determined.
2. brassinolide + 3'-phosphoadenylyl-sulfate => a brassinolide sulfate + adenosine 3',5'-bisphosphate (EC 2.8.2)
   enzyme: brassinolide sulfotransferase [Arabidopsis thaliana], encoded by AT2G14920; evidence: PMID 15167709, 17039368. Note: The ST4a protein is a member of the SULT203 family of sulfotransferases. Though it was tested against a broad range of substrates including phenolic acids, desulfoglucosinolates and several types of plant hormones, this enzyme specifically acted on brassinosteroids in in vitro assays. In particular, ST4a works on active brassinosteroids including castasterone, brassinolide, and (22R,23R)-28-homobrassinosteroids but not on related mammalian hydroxysteroids or estrogens. The C22-hydroxyl group seems like a likely target for the sulfate addition (as depicted in two reactions for this enzyme), but the exact site of modification has not been identified. Transcript analyses indicate that the ST4a gene is expressed primarily in roots, and that its expression can be repressed by cytokinin, indicating an opportunity for hormone crosstalk, but the biological relevance of this finding has not been explored. Two similar proteins, ST4b (At1g13420) and St4c (At1g13430) were also tested but showed no in vitro activity with brassinosteroids. The biological function of this enzyme has not yet been deduced. Given its relative specificity for active brassinosteroids, it is likely to act in the regulation of this important phytohormone. However, sulfated brassinosteorids have not yet been conclusively detected in vivo in plants. There is some indirect evidence for their existence, but the biological activity of these compounds remains to be determined.
3. brassinolide + UDP-α-D-glucose => brassinolide-23-O-glucoside + UDP + H+ (EC 2.4.1)
   enzyme: brassinolide 23-O-glucosyltransferase [Arabidopsis thaliana], encoded by UGT73C5 (AT2G36800); evidence: PMID 15342621. Note: The UDP glycosyltransferase (UGT) encoded by the Arabidopsis UGT73C5 catalyzes the formation of O-glucosides. The activity of enzyme was tested on a variety of cytokinins. Two interesting characteristics emerged from that study: i) in contrast to cytokinin-O-glycosyltransferases from other species [PMID 11331778, 12644686], recombinant Arabidopsis UGT73C5 catalyzes the glucosylation of both trans- and cis-zeatin (albeit with much lesser efficiency that UGT85A1); ii) the N-glucosylation of dihydrozeatin abolished activity of UGT73C5, implying that glucosylation at one site of the cytokinin strongly influences secondary glucosylations; and iii) UGT73C5 catalyzes the O-glucosylation of dihydrozeatin better than other cytokinins and more efficiently than other Arabidopsis O-glucosyltransferases.
4. castasterone + UDP-α-D-glucose => castasterone-23-O-glucoside + UDP + H+ (EC 2.4.1)
   enzyme: castasterone 23-O-glucosyltransferase [Arabidopsis thaliana], encoded by UGT73C5 (AT2G36800); evidence: PMID 15342621. Note: The UDP glycosyltransferase (UGT) encoded by the Arabidopsis UGT73C5 catalyzes the formation of O-glucosides. The activity of enzyme was tested on a variety of cytokinins. Two interesting characteristics emerged from that study: i) in contrast to cytokinin-O-glycosyltransferases from other species [PMID 11331778, 12644686], recombinant Arabidopsis UGT73C5 catalyzes the glucosylation of both trans- and cis-zeatin (albeit with much lesser efficiency that UGT85A1); ii) the N-glucosylation of dihydrozeatin abolished activity of UGT73C5, implying that glucosylation at one site of the cytokinin strongly influences secondary glucosylations; and iii) UGT73C5 catalyzes the O-glucosylation of dihydrozeatin better than other cytokinins and more efficiently than other Arabidopsis O-glucosyltransferases.
5. brassinolide + dioxygen + a reduced two electron carrier => 26-hydroxybrassinolide + H2O + an oxidized electron carrier
   enzyme: brassinolide C-26 hydroxylase [Arabidopsis thaliana], encoded by CYP734A1 (AT2G26710); evidence: PMID 14605216, 15773851. Note: CYP734A1 (formerly CYP72B1) is a C-26 hydroxylase that inactivates brassionsteroids by converting brassinolide and castasterone to 26-hydroxybrassinolide and 26-hydroxycastasterone, respectively. CYP72C1 is a homolog of CYP734A1. Although metabolite analysis of over-expression mutant indicated that brassinolide, castasterone, 6-deoxocastasterone, 3-dehydro-6-deoxoteasterone, 6-deoxotyphasterol and typhasterol are all potential substrates of CYP72C1, no corresponding C-26 hydroxylation products was found. It suggests that CYP72C1, unlike CYP734A1, uses a different mechanism to inactivate the brassinosteroids.
6. castasterone + dioxygen + a reduced [NADPH-hemoprotein reductase] => 26-hydroxycastasterone + H2O + an oxidized [NADPH-hemoprotein reductase] (EC 1.14.14)
   enzyme: castasterone C-26 hydroxylase [Arabidopsis thaliana], encoded by CYP734A1 (AT2G26710); evidence: PMID 14605216, 15773851. Note: CYP734A1 (formerly CYP72B1) is a C-26 hydroxylase that inactivates brassionsteroids by converting brassinolide and castasterone to 26-hydroxybrassinolide and 26-hydroxycastasterone, respectively. CYP72C1 is a homolog of CYP734A1. Although metabolite analysis of over-expression mutant indicated that brassinolide, castasterone, 6-deoxocastasterone, 3-dehydro-6-deoxoteasterone, 6-deoxotyphasterol and typhasterol are all potential substrates of CYP72C1, no corresponding C-26 hydroxylation products was found. It suggests that CYP72C1, unlike CYP734A1, uses a different mechanism to inactivate the brassinosteroids.

Genes (3): AT2G14920, UGT73C5, CYP734A1

This is the pathway brassinosteroids inactivation

Identifier: PWY-6546
Pathway class: Plant Hormone Degradation; Metabolite Inactivation; Metabolic Clusters
Linked pathways: brassinolide -> brassinolide biosynthesis II -> brassinolide biosynthesis I; castasterone -> brassinolide biosynthesis II -> brassinolide biosynthesis I
References: PMID 14605216, 16214889, 15773851, 17039368

Summary:
Brassinosteroids (BR) are growth-promoting plant hormones. Brassinolide is the most active BR, whereas 26-hydroxybrassinolide is an inactive hormone [PMID 14605216]. Two CYP450s have been identified in Arabidopsis to inactivate BR, however via different biochemical mechanisms. CYP734A1 (previously called CYP72B1) was shown, biochemically and genetically, to be a C-26 hydroxylase that inactivates BR by converting brassinolide and castasteron to 26-hydroxybrassinolide and 26-hydroxycastasterone, respectively [PMID 14605216]. CYP72C1 is a homolog of CYP734A1. Although metabolite analysis of CYP72C1 over-expression mutant indicated that brassinolide, castasterone, 6-deoxocastasterone, 3-dehydro-6-deoxoteasterone, 6-deoxotyphasterol and typhasterol are all potential substrates of CYP72C1, no corresponding C-26 hydroxylation products was found [PMID 15773851]. The mode of action for CYP72C1 is unclear. In addition to 26-hydroxylation, BR may be inactivated by 23-O-glucosulation. Over-expression of the Arabidopsis UDP-glucosyltransferase UGT73C5 in Arabidopsis plants led to BR-deficient phenotypes. Feeding the UGT73C5-overexpressing plants with castasterone (CS) and brassinolide (BL) caused a two orders of magnitude increase of 23-O-glucosides of CS and BL. The results suggested a role of glucosylation by UGT73C5 in BR homeostasis [PMID 16214889]. A brassinosteroid sulfotransferase activity was also found in Arabidopsis which indicating another possible route of BR-inactivation [PMID 17039368].
